Pathway figure: STING Specifies IRF3 phosphorylation by TBK1 in the Cytosolic DNA Signaling Pathway
Paper: STING Specifies IRF3 phosphorylation by TBK1 in the Cytosolic DNA Signaling Pathway. Yasuo Tanaka, et al. Sci Signal. ;5(214):ra20-ra20. PMC3549669, Figure 6
Possible Homo sapiens genes, matched automatically to the figure's text: DDX41, IFI16, IRF3, TBK1

Caption: Following detection of cytosolic DNA with a DNA sensor, STING forms oligomers on ER or other intracellular membranes. The C-terminus of STING then recruits IRF3 and TBK1, facilitating IRF3 phosphorylation by TBK1 (left). The mutation of STING at Ser366 or Leu374 does not impair its ability to recruit and activate TBK1, as evidenced by the phosphorylation of TBK1 and STING in ISD-stimulated cells harboring these mutations (right). However, S366A or L374A mutation abolishes the interaction between STING and IRF3, thereby preventing IRF3 phosphorylation by TBK1.
